Caption: Schematic carotenoid pathway. The main components of the biosynthetic chain have been reported in the figure in black font, while all the enzymes involved are blue. The proteins from the related pathways are indicated in red.
Paper: Carotenoid Pigment Content in Durum Wheat (Triticum turgidum L. var durum): An Overview of Quantitative Trait Loci and Candidate Genes. Pasqualina Colasuonno, et al. Front Plant Sci. 2019;10:1347. PMC6853866, F1
Pathway figure: Schematic carotenoid pathway
